Reaction: Extracellular lipopolysaccharide group O:51 with a short O antigen polysaccharide (MNXM1092154) [side 1] = Extracellular lipopolysaccharide group O:51 with a short O antigen polysaccharide (MNXM1092154) [side 2]
Mass and charge balanced. Transport between compartments.
Compounds:
- Extracellular lipopolysaccharide group O:51 with a short O antigen polysaccharide (MNXM1092154; biggM:LPS51_ST)

The same reaction in each source database:
- BiGG: Extracellular lipopolysaccharide group O:51 with a short O antigen polysaccharide [model boundary] = Extracellular lipopolysaccharide group O:51 with a short O antigen polysaccharide [extracellular]
- BiGG: Extracellular lipopolysaccharide group O:51 with a short O antigen polysaccharide [extracellular] = Extracellular lipopolysaccharide group O:51 with a short O antigen polysaccharide [periplasm]

Names: Lipopolysaccharide with a short O-antigenconsisting of 15 repeat unitsgroup O:51 export; Lipopolysaccharide with a short O-antigen consisting of 15 repeat units group O:51 lpt translocase via ATP binding cassette

Source identifiers: BiGG EX_LPS51_ST_e, BiGG LPS51TST
MetaNetX MNXR156540
